# Bisphenol A + NADH + H+ + Oxygen <=> 2,2-Bis(4-hydroxyphenyl)-1-propanol + NAD+ + H2O
KEGG reaction R06884

[Equation]
Bisphenol A + NADH + H+ + Oxygen <=> 2,2-Bis(4-hydroxyphenyl)-1-propanol + NAD+ + H2O

[Compounds]
- H2O (C00001, H2O)
- NAD+ (C00003, C21H28N7O14P2)
- NADH (C00004, C21H29N7O14P2)
- Oxygen (C00007, O2)
- H+ (C00080, H)
- Bisphenol A (C13624, C15H16O2)
- 2,2-Bis(4-hydroxyphenyl)-1-propanol (C13631, C15H16O3)

[Substrate-product pairs]
- NAD+ / NADH (RC00001)
- Bisphenol A / 2,2-Bis(4-hydroxyphenyl)-1-propanol (RC01693)

[Pathways]
- Bisphenol degradation (map00363)
- Microbial metabolism in diverse environments (map01120)

[Enzymes]
- (EC 1.14.13.-)

[Comment]
- bisphenol A hydroxylase A

[Cross-references]
- RHEA: 31570
